TRIM40 protein (gene TRIM40, UniProt A6QLL6, BMDBP02449)

Organism: Bos taurus
Type: enzyme
General function: Involved in protein binding

Associated metabolites
Zinc